Organism: Penicillium rubens
EC: 3.4.21.-
Specific function: Serine protease (PubMed:11893850, PubMed:16436150). Hydrolyzes casein, gelatin and human collagen type IV, but not elastin in vitro (PubMed:16436150). Hydrolyzes OCLN of the human lung epithelial cells at 202-Gln-|-Ser-203 and Gln-211-|-Ile-212 (PubMed:16436150).
Domains: Peptidase_S8 (PF00082), Inhibitor_I9 (PF05922)

## Associated metabolites
Elastin

## Gene Ontology
Biological process: proteolysis
Cellular component: extracellular space
Molecular function: serine-type endopeptidase activity; IgE binding

## References
PMID 11893850, PMID 10231324, PMID 12602675, PMID 16436150

Protein: Subtilisin-like serine protease Pen ch 13 (UniProt P9WEW3, HMDBP13400); also called Alkaline serine protease